# probable acyltransferase (PA2537)

Organism: Pseudomonas aeruginosa PAO1
Location: Outer Membrane Vesicle
General function: metabolic process
Specific function: transferase activity, transferring acyl groups

## Gene Ontology
Function: transferase activity, transferring acyl groups
Process: metabolic process